Cadmium Chloride
Paralichthys olivaceus, Comparative Toxicogenomics Database, MeSH D019256

Cadmium Chloride results in decreased expression of protein:
- ACT1, TF (PMID 16647146)

Cadmium Chloride results in increased expression of protein:
- CKB (PMID 16647146)
